Causal activity model. Organism: Mus musculus.

1. activity of Dbndd2 [direct assay: PMID 18096156]
   occurs in: endoplasmic reticulum [PMID 18096156]

2. activity of Dbndd2 [direct assay: PMID 18096156]
   occurs in: lysosome [PMID 18096156]

3. activity of Dbndd2 [direct assay: PMID 18096156]
   occurs in: epithelium [PMID 18096156]

4. activity of Dbndd2 [direct assay: PMID 18096156]
   occurs in: central nervous system nerve [PMID 18096156]

5. activity of Dbndd2 [mutant phenotype: PMID 18096156]
   is causally upstream of or within regulation of catalytic activity [mutant phenotype: PMID 18096156]

6. activity of Dbndd2 [direct assay: PMID 18096156]
   is causally upstream of or within apoptotic process [direct assay: PMID 18096156]

7. activity of Dbndd2 [direct assay: PMID 18096156]
   is causally upstream of or within neuron projection development [direct assay: PMID 18096156]

8. activity of Dbndd2 [direct assay: PMID 18096156]
   is causally upstream of or within ERK1 and ERK2 cascade [direct assay: PMID 18096156]

9. activity of Dbndd2 [direct assay: PMID 18096156]
   is causally upstream of or within monoatomic ion homeostasis [direct assay: PMID 18096156]

10. activity of Dbndd2 [mutant phenotype: PMID 18096156]
   is causally upstream of or within neurogenesis [mutant phenotype: PMID 18096156]

11. ATPase binding, enabled by Dbndd2 [direct assay: PMID 18096156]

12. protein binding, enabled by Dbndd2 [physical interaction: PMID 18096156]

13. protein binding, enabled by Atp1b1 [physical interaction: PMID 18096156]
Other statements:
- Dbndd2
- molecular_function
- neurogenesis

Gene products: Atp1b1, Dbndd2

Model: Dbndd2, Atp1b1 mouse PMID:18096156